Mannosyl5-N-acetyl-glucosamine2-R (cpd27493) in ModelSEED biochemistry

formula C58H96N5O42R2, charge 1; SMILES *[NH2+][C@@H](CC(=O)N[C@@H]1O[C@H](CO)[C@@H](O[C@@H]2O[C@H](CO)[C@@H](O[C@@H]3O[C@H](CO[C@H]4O[C@H](CO[C@H]5O[C@H](CO)[C@@H](O)[C@H](O)[C@@H]5O)[C@@H](O)[C@H](O[C@H]5O[C@H](CO)[C@@H](O)[C@H](O)[C@@H]5O)[C@@H]4O)[C@@H](O)[C@H](O[C@H]4O[C@H](CO)[C@@H](O)[C@H](O)[C@@H]4O[C@@H]4O[C@H](CO)[C@@H](O)[C@H](O)[C@H]4NC(C)=O)[C@@H]3O)[C@H](O)[C@H]2NC(C)=O)[C@H](O)[C@H]1NC(C)=O)C(*)=O

Synonyms: (GlcNAc)3 (Man)5 (Asn)1; 2M5hy N-glycan; Man5(GlcNAc)3-[protein]; N(4)-{2-acetamido-2-deoxy-beta-D-glucopyranosyl-(1->2)-alpha-D-mannopyranosyl-(1->3)-[alpha-D-mannopyranosyl-(1->3)-[alpha-D-mannopyranosyl-(1->6)]-alpha-D-mannopyranosyl-(1->6)]-beta-D-mannopyranosyl-(1->4)-2-acetamido-2-deoxy-beta-D-glucopyranosyl-(1->4)-2-acetamido-2-deoxy-beta-D-glucopyranosyl}-L-asparagine residue; N(4)-{beta-D-GlcNAc-(1->2)-alpha-D-Man-(1->3)-[alpha-D-Man-(1->3)-[alpha-D-Man-(1->6)]-alpha-D-Man-(1->6)]-beta-D-Man-(1->4)-beta-D-GlcNAc-(1->4)-beta-D-GlcNAc}-L-Asn residue; N(4)-{beta-D-GlcNAc-(1->2)-alpha-D-Man-(1->3)-[alpha-D-Man-(1->3)-{alpha-D-Man-(1->6)}-alpha-D-Man-(1->6)]-beta-D-Man-(1->4)-beta-D-GlcNAc-(1->4)-beta-D-GlcNAc}-Asn residue; a [beta-D-GlcNAc-(1->2)-alpha-D-Man-(1->3)-{alpha-D-Man-(1->3)-[alpha-D-Man-(1->6)]-alpha-D-Man-(1->6)}-beta-D-Man-(1->4)-beta-D-GlcNAc-(1->4)-beta-D-GlcNAc]-N-Asn-[protein]

MetaCyc Mannosyl5-N-acetyl-glucosamine2-R; ChEBI 187880, 60625

Formed in:
- UDP-N-acetylglucosamine + Mannosyl5-N-Glycans <=> UDP + H+ + Mannosyl5-N-acetyl-glucosamine2-R (rxn43035, EC 2.4.1.101)
Consumed in:
- 2 H2O + Mannosyl5-N-acetyl-glucosamine2-R <=> 2 alpha-D-Mannose + Mannosyl3-N-acetyl-glucosamine2-R (rxn17902, EC 3.2.1.114)
- UDP-xylose + Mannosyl5-N-acetyl-glucosamine2-R <=> UDP + H+ + Man5-GlcNAc3-Xyl-Proteins (rxn41434)
- 2 H2O + Mannosyl5-N-acetyl-glucosamine2-R <=> 2 alpha-D-Mannose + 2-N-linked-Glycan (rxn43478)